Dysregulation of cellular networks in the presence of PAN RNA expression
Regulation of Viral and Cellular Gene Expression by Kaposi's Sarcoma-Associated Herpesvirus Polyadenylated Nuclear RNA. Cyprian C. Rossetto, et al. J Virol. 2013 May;87(10):5540-5553. PMC3648157, Fig 7

Dysregulation of cellular networks in the presence of PAN RNA expression. (A) PAN RNA expression in BJAB cells affects transcription of genes controlling cell growth regulators and immune function. (B) PAN RNA expression in BJAB cells affects transcription of genes controlling inflammatory response regulators. Pathway analysis was generated using IPA software. Transcript number was calculated using a paired t test of RPKM values and 3 biological replicates. Green indicates a decrease in transcripts; red indicates an increase in transcripts; white signifies factors within a pathway but not directly affected. Genes shown in networks are listed in .

Candidate Homo sapiens genes, from OCR of the figure and alias matching: TFF1, ARRDC4, PTGIR, P2RX7, NOTCH3, NT5E, TREM1, PHLDA2, NEU1, EGR2, CDKN2B, DUSP5, ATF3, PBX1, PROC, CCL22, CCL4, KCNQ1, TNFRSF6B, ULBP2, IL18R1, NGFR, TNFRSF1B, TNFRSF13B, BCR, NOD2, KRT17, NLRP3, CARD9, BAG3, ELF3, UBD, FOSB, NR4A3, IRF7, STAT4
